Pycard: innate immunity interactions
Curated in InnateDB. Organism: Mus musculus.

Nlrp3 and Pycard physically associate with Lrrfip2 (physical association). anti bait coimmunoprecipitation, peritoneal macrophage, peritoneum, PMID 23942110
Nlrp3 and Pycard physically associate with Lrrfip2 (physical association). anti tag coimmunoprecipitation, epithelial cell, kidney cell line, PMID 23942110
Nlrp3 physically associates with Pycard (physical association). anti bait coimmunoprecipitation, blood, PMID 23994575
Nlrp3, Pycard and Casp1 physically associate with Flii (physical association). anti bait coimmunoprecipitation, peritoneal macrophage, peritoneum, PMID 23942110
Pro-Casp8 physically associates with Pycard (physical association). pull down, macrophage, bone marrow, PMID 23645208
Pycard physically associates with Lrrfip2 (physical association). anti tag coimmunoprecipitation, epithelial cell, kidney cell line, PMID 23942110